Ligand: ALCAM
Organism: Homo sapiens
Protein name: CD166 antigen

Receptors in cell-cell communication lists:
CD6 (T-cell differentiation antigen CD6): listed by Baccin 2019 (via LIANA), CellChatDB (via LIANA), CellPhoneDB v5, ConnectomeDB2025, LIANA consensus, NicheNet v1, NicheNet v2, connectomeDB2020; ligand-receptor; plasma membrane ligand; PMID 23602662, 16352806
CHL1 (Neural cell adhesion molecule L1-like protein): listed by ConnectomeDB2025, LIANA consensus, NicheNet v2, connectomeDB2020; plasma membrane ligand; inferred from the human pair; PMID 31300520
NRP1 (Neuropilin-1): listed by ConnectomeDB2025, LIANA consensus, NicheNet v2, connectomeDB2020; plasma membrane ligand; inferred from the human pair; PMID 31300520
L1CAM (Neural cell adhesion molecule L1): listed by Baccin 2019 (via LIANA), ConnectomeDB2025, connectomeDB2020; most lists have ligand and receptor the other way round; plasma membrane ligand; inferred from the human pair; PMID 31300520
ALCAM (CD166 antigen): listed by ConnectomeDB2025, NicheNet v2; PMID 15048703, 23052204
EGFR (Epidermal growth factor receptor): listed by NicheNet v1; predicted
NTRK1 (High affinity nerve growth factor receptor): listed by NicheNet v1; predicted